Organism: Homo sapiens
Modification: ubiquitination

Substrates and sites (the sources may list a subunit or partner of the modifying enzyme):
- GATA2: Thr176 [SIGNOR; PMID 25670854]
- XRCC4: Lys296 [SIGNOR; PMID 26774286]

Enzyme: FBXW7
Protein name: F-box/WD repeat-containing protein 7